Pathway figure: Emerging Targets of Diuretic Therapy
Paper: Emerging Targets of Diuretic Therapy. Chih-Jen Cheng, et al. Clin Pharmacol Ther. ;102(3):420-435. PMC5546989, Figure 3

Caption: Autophosphorylation on the T-loop serine (S382 in WNK1, S335 in WNK4) activates WNK kinases. This process is inhibited by the Cl- ion binding to the Cl- sensing pocket. The plasma K+ level affects membrane potential (MP) and Cl- efflux via the ClC-Kb channel. Hypokalemia (↓[K]o) releases the Cl--sensing inhibition on WNK by hyperpolarizing MP, increasing Cl- efflux and reducing intracellular Cl- level ([Cl-]i). Hyperkalemia (↑[K]o) is supposed to do the opposite or inactivates NCC through an unknown SPAK/OSR1-independent protein phosphatase (PP) pathway (blue dashed arrow). Kir4.1/5.1 functions to maintain normal MP of distal convoluted tubule (DCT), together with the Na+, K+ ATPase and ClC-Kb channel. Inhibition of Kir4.1 results in a depolarized MP and increased intracellular Cl- concentration. Activated WNKs switch on SPAK/OSR1-NCC signaling through a phosphorylation cascade. Other kinases may phosphorylate NCC since Spak and Osr1 double knockout mice still preserved some phosphorylated NCC. KS-WNK1 may exert competitive inhibition on WNK1 through the interaction with WNK1 downstream substrates. Red lines and blue lines denote stimulatory and inhibitory regulations on NCC, respectively. +P: phosphorylation; -P: dephosphorylation.
